Pathway figure: Catecholamine synthesis pathway
Paper: Forty-Three-Year-Old Female with Dopamine Secreting Pheochromocytoma of the Adrenal Gland. Tyler Haden, et al. Case Rep Urol. 2017;2017:1736326. PMC5610833, Figure 1
Possible Homo sapiens genes, matched automatically to the figure's text: TH, COMT, DBH, PNMT

Caption: Catecholamine synthesis pathway. TH: tyrosine hydroxylase; AADC: aromatic amino acid decarboxylase; DBH: dopamine B-hydroxylase; PNMT: phenylethanolamine-N-methyltransferase; COMT: catechol-O-methyltransferase. Deficiency in dopamine B-hydroxylase leads to elevated dopamine levels in dopamine secreting pheochromocytomas.
